MNXR171599: reaction in the MetaNetX namespace

Reaction: reduced [NADPH--hemoprotein reductase] (MNXM1090405) + (-)-vincadifformine (MNXM113895) + O2 (MNXM735438) = oxidized [NADPH--hemoprotein reductase] (MNXM1090406) + (-)-minovincinine (MNXM1371976) + H2O (WATER)
Not balanced or not checked.

The same reaction in each source database:
- Rhea 61052: (-)-vincadifformine + reduced [NADPH--hemoprotein reductase] + O2 = (-)-minovincinine + oxidized [NADPH--hemoprotein reductase] + H2O + H(+)
